MNXR197061: reaction in the MetaNetX namespace

Reaction: 5,6-dihydroxy-3-methyl-2-oxo-1,2-dihydroquinoline (MNXM1369196) + O2 (MNXM735438) = H(+) (MNXM1) + 3-methyl-5-hydroxy-6-(3-carboxy-3-oxopropenyl)-1H-2-pyridon (MNXM725942)
Mass and charge balanced.
Compounds:
- 5,6-dihydroxy-3-methyl-2-oxo-1,2-dihydroquinoline (MNXM1369196; chebi:16937), C10H9NO3, charge 0, SMILES CC1=CC2=C(O)C(O)=CC=C2NC1=O
- O2 (MNXM735438; chebi:15379), O2, charge 0, SMILES O=O
- H(+) (MNXM1; mnx:PROTON), H, charge 1, SMILES [H+]
- 3-methyl-5-hydroxy-6-(3-carboxy-3-oxopropenyl)-1H-2-pyridon (MNXM725942; metacycM:CPD-983), C10H8NO5, charge -1, SMILES CC1=CC(O)=C(/C=C\C(=O)C(=O)[O-])NC1=O
EC numbers: 1.13.11

The same reaction in each source database:
- MetaCyc RXN-644: 5,6-dihydroxy-3-methyl-2-oxo-1,2-dihydroquinoline + dioxygen => H+ + 3-methyl-5-hydroxy-6-(3-carboxy-3-oxopropenyl)-1H-2-pyridon
